MNXR198803: coenzyme F420-1:gamma-L-glutamate ligase

Reaction: GDP + oxidized coenzyme F420-2 + H(+) + phosphate = GTP + oxidized coenzyme F420-1 + L-glutamate
Mass and charge balanced.
Compounds:
- GDP (MNXM1103285; chebi:58189), C10H12N5O11P2, charge -3, SMILES NC1=NC2=C(N=CN2[C@@H]2O[C@H](COP(=O)([O-])OP(=O)([O-])[O-])[C@@H](O)[C@H]2O)C(=O)N1
- oxidized coenzyme F420-2 (MNXM1364226; chebi:57922), C29H31N5O18P, charge -5, SMILES C[C@H](OP(=O)([O-])OC[C@@H](O)[C@@H](O)[C@@H](O)CN1C2=CC(O)=CC=C2C=C2C(=O)[N-]C(=O)N=C21)C(=O)N[C@@H](CCC(=O)N[C@@H](CCC(=O)[O-])C(=O)[O-])C(=O)[O-]
- H(+) (MNXM1; mnx:PROTON), H, charge 1, SMILES [H+]
- phosphate (MNXM9; chebi:43474), HO4P, charge -2, SMILES [H]OP(=O)([O-])[O-]
- GTP (MNXM1103553; chebi:37565), C10H12N5O14P3, charge -4, SMILES NC1=NC2=C(N=CN2[C@@H]2O[C@H](COP(=O)([O-])OP(=O)([O-])OP(=O)([O-])[O-])[C@@H](O)[C@H]2O)C(=O)N1
- oxidized coenzyme F420-1 (MNXM1364197; chebi:59920), C24H25N4O15P, charge -4, SMILES C[C@H](OP(=O)([O-])OC[C@@H](O)[C@@H](O)[C@@H](O)CN1C2=CC(O)=CC=C2C=C2C(=O)[N-]C(=O)N=C21)C(=O)N[C@@H](CCC(=O)[O-])C(=O)[O-]
- L-glutamate (MNXM741173; chebi:29985), C5H8NO4, charge -1, SMILES [NH3+][C@@H](CCC(=O)[O-])C(=O)[O-]
EC numbers: 6.3.2.34 (coenzyme F420-1:gamma-L-glutamate ligase)

The same reaction in each source database:
- MetaCyc RXN-8081: oxidized factor 420-1 + L-glutamate + GTP => oxidized factor 420-2 + GDP + phosphate + H+
- Rhea 30523: oxidized coenzyme F420-1 + GTP + L-glutamate = oxidized coenzyme F420-2 + GDP + phosphate + H(+)
